EC 3.4.24.18: meprin A (BRENDA) (part 3 of 5)
Substrates and products in Homo sapiens: poor substrates are compounds with 3 or less amino acids [Yamaguchi 1994]; Parathyroid hormone + H2O -> Hydrolyzed parathyroid hormone (i.e. hPTH-(1-84), in vivo and in vitro) [Yamaguchi 1994]; Succinyl-Ala-Ala-Pro-Phe 4-methylcoumarin 7-amide + H2O -> ? (poor substrate, hydrolysis at 9% the rate of succinyl-Leu-Leu-Val-Tyr 4-methylcoumarin 7-amide) [Yamaguchi 1994]; Succinyl-Ala-Pro-Ala 4-methylcoumarin 7-amide + H2O -> ? (poor substrate, hydrolysis at 2.8% the rate of succinyl-Leu-Leu-Val-Tyr 4-methylcoumarin 7-amide) [Yamaguchi 1994]; Succinyl-Gly-Pro 4-methylcoumarin 7-amide + H2O -> ? (poor substrate, hydrolysis at 10.7% the rate of succinyl-Leu-Leu-Val-Tyr 4-methylcoumarin 7-amide) [Yamaguchi 1994]; Succinyl-Leu-Leu-Val-Tyr 4-methylcoumarin 7-amide + H2O -> ? [Yamaguchi 1994]; Succinyl-Leu-Tyr 4-methylcoumarin 7-amide + H2O -> ? (poor substrate, hydrolysis at 5.6% the rate of succinyl-Leu-Leu-Val-Tyr 4-methylcoumarin 7-amide) [Yamaguchi 1994]; Tyr 4-methylcoumarin 7-amide + H2O -> ? (poor substrate, hydrolysis at 3.3% the rate of succinyl-Leu-Leu-Val-Tyr 4-methylcoumarin 7-amide) [Yamaguchi 1994]; angiotensin III + H2O -> Arg-Val-Tyr + Ile-His-Pro-Phe (i.e. Arg-Val-Tyr-Ile-His-Pro-Phe, cleavage site: Tyr-Ile) [Wolz 1995]; azocasein + H2O -> fragments of azocasein (excellent substrate for mouse, poorer substrate for rat and human enzymes) [Wolz 1995]; bradykinin + H2O -> Arg-Pro-Pro-Gly + Phe-Ser-Pro-Phe-Arg [Wolz 1995]; Insulin B-chain + H2O -> Hydrolyzed insulin B-chain (prevalent cleavage sites are Gly20-Glu21, Phe24-Phe25 and Phe25-Tyr26) [Wolz 1995]; Insulin B-chain + H2O -> Hydrolyzed insulin B-chain (10 cleavage sites) [Wolz 1995]; Insulin B-chain + H2O -> Hydrolyzed insulin B-chain (7 major and 3 minor sites) [Wolz 1995]; Insulin B-chain + H2O -> Hydrolyzed insulin B-chain (oxidized form) [Wolz 1995]; N-Benzoyl-L-tyrosyl-4-aminobenzoate + H2O -> N-Benzoyl-L-tyrosine + 4-aminobenzoate (i.e. PABA-peptide, rat, human, arylamidolysis) [Wolz 1995]; Substance P + H2O -> Hydrolyzed substance P [Wolz 1995]; [Met5]enkephalin-Arg6-Phe7 + H2O -> ? [Wolz 1995]; Collagen IV + H2O -> ? [Kruse 2004]; Fibronectin + H2O -> ? (cleavage at positions Y294-Q295, N709-T210 and in the linker regions between fibronectin type I repeats 5 and 6 and fibronectin type II repeats 1 and 2) [Kruse 2004]; no substrate: intact collagen I [Kruse 2004]; nidogen-1 + H2O -> ? (cleavage at D67-R68 and Q363-H364) [Kruse 2004]; alpha-MSH + H2O -> ? [Bylander 2007]
Substrates and products in Homo sapiens: bradykinin + H2O -> ? [Bylander 2007]; gastrin + H2O -> ? [Bylander 2007]; GRP + H2O -> ? [Bylander 2007]; luteinizing hormone releasing hormone LHRH + H2O -> ? [Bylander 2007]; orcokinin + H2O -> ? [Bylander 2007]; protein GRP + H2O -> ? [Bylander 2007]; protein LHRH + H2O -> ? [Bylander 2007]; protein PTH12-34 + H2O -> ? [Bylander 2007]; Secretin + H2O -> ? [Bylander 2007]; Substance P + H2O -> ? [Bylander 2007]; pro-KLK7 + H2O -> KLK7 + ? (meprin beta cleaves pro-KLK7 between Gly17 and Asp18) [Ohler 2010]; B-type natriuretic peptide 1-32 + H2O -> B-type natriuretic peptide 8-32 + Ser-Pro-Lys-Met-Val-Gln-Gly [Boerrigter 2009]; vascular endothelial growth factor-A + H2O -> ? (cleavage of the vascular endothelial growth factor-A monomer by meprin alpha yields in two distinct fragments of 19600 Da, the N-terminal cleavage site in human vascular endothelial growth factor-A165 is between Ala30 and Glu31 due to recombinant human meprin alpha activity) [Schuette 2010]; B-type natriuretic peptide + H2O -> ? (meprin A degrades rat BNP but not human BNP) [Dickey 2010]; alpha-melanocyte-stimulating hormone + H2O -> ? (human homomeric recombinant enzyme) [Kaushal 2013]; azocasein + H2O -> ? [Kaushal 2013]; benzoyl-L-tyrosyl-4-aminobenzoic acid + H2O -> ? [Kaushal 2013]; bradykinin + H2O -> ? (human homomeric recombinant enzyme) [Kaushal 2013]; CCK8 nonsulfated + H2O -> ? (human homomeric recombinant enzyme) [Kaushal 2013]; collagen type IV + H2O -> ? (human homomeric recombinant enzyme) [Kaushal 2013]; Fibronectin + H2O -> ? (human homomeric recombinant enzyme) [Kaushal 2013]; gastrin-releasing peptide + H2O -> ? (human homomeric recombinant enzyme) [Kaushal 2013]; ghrelin + H2O -> ? (human homomeric recombinant enzyme) [Kaushal 2013]; Glucagon + H2O -> ? (human homomeric recombinant enzyme) [Kaushal 2013]; laminin 1 + H2O -> ? (human homomeric recombinant enzyme) [Kaushal 2013]; laminin 5 + H2O -> ? (human homomeric recombinant enzyme) [Kaushal 2013]; luteinizing-hormone-releasing hormone + H2O -> ? (human homomeric recombinant enzyme) [Kaushal 2013]; neurotensin + H2O -> ? (human homomeric recombinant enzyme) [Kaushal 2013]; nidogen-1 + H2O -> ? (human homomeric recombinant enzyme) [Kaushal 2013]; Parathyroid hormone + H2O -> ? (human homomeric recombinant enzyme) [Kaushal 2013]; procollagen type III + H2O -> ? (human homomeric recombinant enzyme) [Kaushal 2013]; Secretin + H2O -> ? (human homomeric recombinant enzyme) [Kaushal 2013]
Substrates and products in Homo sapiens: Substance P + H2O -> ? (human homomeric recombinant enzyme) [Kaushal 2013]; enzyme cleavage specificity, overview [Broder 2013a]; VEGF-A + H2O -> ? (human meprin alpha cleaves VEGF-A in vitro, generating proteolytic fragments as found in wild-type zebrafish) [Broder 2013a]; (7-methoxycoumarin-4-yl)acetyl-YVADAPK-(K-epsilon-DNP)-NH2 + H2O -> ? [Madoux 2014]; interleukin-6 + H2O -> ? (recombinant human substrate expressed in eukaryotic B9 cell line, inactivation. Human meprin A cleaves 20% of human interleukin-6 of about 22 kDa to a smaller product of about 21 kDa within 2 h. Meprin A cleaves human interleukin-6 at its C-terminus, fragmentation pattern, overview) [Keiffer 2014]; KKGYVADAP-4-nitroanilide + H2O -> KKGYVA + DAP-4-nitroanilide [Schulze 2018]; the cleavage of a meprin alpha substrate leads to generation of the prolyl tripeptidyl aminopeptidase (PtP, EC 3.4.14.12) substrate, and the activity of PtP results in release of a chromophore or fluorophore, coupled assay method evaluation, overview [Schulze 2018]
Metals and ions in Homo sapiens: Calcium (metalloendopeptidase) [Sterchi 1988a, Wolz 1995]; Calcium (Ca2+ inhibits above 1 mM) [Sterchi 1988a]; Zinc (Zn2+ inhibits above 1 mM) [Sterchi 1988a]; Zinc (metalloendopeptidase) [Sterchi 1988a, Wolz 1995]; Zinc (zinc binding motif) [Sterchi 1988a, Wolz 1995]; Calcium (3 mol calcium per mol subunit (atomic absorption spectroscopy)) [Wolz 1995]; Calcium (Ca2+ reactivates inactive apoenzyme) [Wolz 1995]; Cu2+ does not reactivate inactive apoenzyme [Wolz 1995]; Zinc (Zn2+ reactivates inactive apoenzyme) [Wolz 1995]; Zn2+ (a neutral metalloendoprotease) [Kaushal 2013]; Zn2+ (a metalloprotease) [Broder 2013a, Prox 2015]; Zn2+ (a zinc metalloproteinase) [Madoux 2014]; Zn2+ (required, zinc metalloprotease) [Keiffer 2014]; Zn2+ (meprin alpha is a metalloprotease of the astacin family characterized by a conserved zinc-binding motif (HExxHxxGFxHExxRxDR)) [Chaudhuri 2014]; Ca2+ (required) [Schulze 2018]; Zn2+ (required, a zinc-metalloprotease) [Schulze 2018]; Zn2+ (zinc-dependent metalloendoprotease) [Schulze 2018, Becker-Pauly 2015, Breig 2017]; Zn2+ (a zinc-dependent metalloprotease) [Chaudhuri 2016]
Activators (+) in Homo sapiens: KLK4 (activator of meprin beta) [Ohler 2010]; KLK5 (activator of meprin alpha and beta) [Ohler 2010]; KLK8 (activator of meprin beta) [Ohler 2010]; alpha- and beta-tryptase, urokinase plasminogen activator, KLK2, KLK6, KLK7, and KLK11 do not activate meprin alpha and beta [Ohler 2010]; neutrophil elastase (activator of meprin alpha) [Ohler 2010]; plasmin (activator of meprin alpha) [Ohler 2010]; Trypsin (activator of meprin alpha and beta) [Ohler 2010]
Inhibitors (-) in Homo sapiens: 1,10-phenanthroline [Sterchi 1988a, Yamaguchi 1994, Wolz 1995, Chaudhuri 2016]; 2-(N-Hydroxycarboxamido)-4-methylpentanoyl-L-alanyl-glycylamide (i.e. Zinkov inhibitor) [Sterchi 1988a]; Ca2+ (above 1 mM, metalloproteinase, does not require additional Ca2+) [Sterchi 1988a]; captopril [Sterchi 1988a, Kruse 2004, Bylander 2007, Broder 2013a, Chaudhuri 2016]; DTT [Sterchi 1988a]; EDTA (restored by divalent metal ions, Zn2+ being more effective than Ca2+ or Mg2+) [Sterchi 1988a]; amastatin, bestatin, puromycin, N-tosyl-L-Phe chloromethyl ketone, monoclonal antibody HBB 3/716/36; iodoacetate; leupeptin; no inhibition by phosphoramidon; PMSF, pepstatin [Sterchi 1988a]; Zn2+ (above 1 mM, metalloproteinase, does not require additional Zn2+) [Sterchi 1988a]; chymostatin [Yamaguchi 1994]; DTT (strong) [Yamaguchi 1994]; EDTA [Yamaguchi 1994]; EGTA [Yamaguchi 1994]; GSH [Yamaguchi 1994]; inhibitors of elastase, aminopeptidase, serine, aspartic or cysteic proteases; no inhibition by phosphoramidon [Yamaguchi 1994]; 2-mercaptoethanol [Wolz 1995]; captopril (not) [Wolz 1995]; cysteine [Wolz 1995]; EDTA (reversed by Zn2+) [Wolz 1995]; 3,4-dichloroisocoumarin; iodoacetate; no inhibition by phosphoramidon; PMSF, pepstatin; soybean trypsin inhibitor [Wolz 1995]; actinonin [Kruse 2004, Bylander 2007, Garcํa-Caballero 2011, Kaushal 2013, Broder 2013a, Keiffer 2014, Schulze 2018, Chaudhuri 2016]; batimastat [Kruse 2004, Broder 2013a, Chaudhuri 2016]; galardin [Kruse 2004, Broder 2013a]; L-Pro-L-Leu-Gly-hydroxamate [Kruse 2004]; N-isobutyl-N-(4-methoxyphenylsulfonyl)glycyl hydroxamic acid [Kruse 2004]; Ro 32-7315 [Kruse 2004]; TAPI-0 (i.e. tumour necrosis factor alpha protease inhibitor-0) [Kruse 2004]; TAPI-2 (i.e. tumour necrosis factor alpha protease inhibitor-2) [Kruse 2004]; CGS 27023A [Bylander 2007]; CONA 65 [Bylander 2007]; CONA 68 [Bylander 2007]; CONA 71 [Bylander 2007]; CONA 73 [Bylander 2007]; doxycycline [Bylander 2007]; GM6001 (Ilomastat) [Bylander 2007]; homophenylalanine hydroxamate [Bylander 2007]; Pro-Leu-Gly hydroxamate [Bylander 2007]; TNF-a processing enzyme inhibitor (TAPI-2) [Bylander 2007]; tyrosine hydroxamate [Bylander 2007]; cystatin C [Broder 2013a, Chaudhuri 2016]; DL-Pro-DL-Leu-Gly-NH2 [Broder 2013a]; fetuin-A [Broder 2013a]; N-[1-[(1-amino-1-oxopropan-2-yl)amino]-3-(naphthalen-1-yl)-1-oxopropan-2-yl]-4-(hydroxyamino)-2-(2-methylpropyl)pent-4-enamide [Broder 2013a]; N-[4-(hydroxyamino)-2-(2-methylpropyl)pent-4-enoyl]-3-methylvalyl-N-(2-aminoethyl)-DL-alaninamide [Broder 2013a]
Inhibitors (-) in Homo sapiens: N4-hydroxy-N1-[3-(1H-indol-3-yl)-1-(methylamino)-1-oxopropan-2-yl]-2-(2-methylpropyl)butanediamide [Broder 2013a]; 3-[(E)-[4-formyl-5-hydroxy-6-methyl-3-[(phosphonooxy)methyl]pyridin-2-yl]diazenyl]-7-nitronaphthalene-1,5-disulfonic acid (competitive inhibition) [Madoux 2014]; inhibitor screening, overview. Poor inhibition by NF449, a suramin analogue [Madoux 2014]; TAPI-1 (a hydroxamate inhibitor; a hydroxamate inhibitor) [Herzog 2014]; binding sites and binding structure of hydroxamic acid derivative inhibitors, molecular dynamics simulation study, overview [Chaudhuri 2014]; Pro-Leu-Gly-hydroxamate (binding structure in S subsites, overview. A decrease in solvent accessibility values at specific residues upon inhibitor binding occurs. The S subsite of the enzyme interacts with residues at P site of the inhibitor) [Chaudhuri 2014]; actinonin (a hydroxamate derivate and naturally occurring compound produced in actinomycetes. Hydroxamate inhibitors chelate the zinc ion in the active site) [Prox 2015]; EDTA (enzyme binding structure, modelling) [Chaudhuri 2016]; fetuin A [Chaudhuri 2016]; galardin (enzyme binding structure, modelling) [Chaudhuri 2016]; analysis of binding sites of human meprins, screening of inhibitors by molecular dynamics simulation study, molecular docking, overview [Chaudhuri 2016]; Pro-Leu-Gly-hydroxamate (enzyme binding structure, modelling) [Chaudhuri 2016]; Ro-327315 [Chaudhuri 2016]; TAPI-0 [Chaudhuri 2016]; TAPI-2 (i.e. tumour necrosis factor alpha protease inhibitor) [Chaudhuri 2016]
Ki in Homo sapiens: 0.00002 mM for actinonin (pH 7.5, 37°C) [Kruse 2004]; 0.00017 mM for galardin (pH 7.5, 37°C) [Kruse 2004]; 0.0004 mM for N-isobutyl-N-(4-methoxyphenylsulfonyl)glycyl hydroxamic acid (pH 7.5, 37°C) [Kruse 2004]; 0.00053 mM for L-Pro-L-Leu-Gly-hydroxamate (pH 7.5, 37°C) [Kruse 2004]; 0.0015 mM for TAPI-2 (pH 7.5, 37°C) [Kruse 2004]; 0.0016 mM for Ro 32-7315 (pH 7.5, 37°C) [Kruse 2004]; 0.0022 mM for TAPI-0 (pH 7.5, 37°C) [Kruse 2004]; 0.0044 mM for batimastat (pH 7.5, 37°C) [Kruse 2004]; 0.074 mM for captopril (pH 7.5, 37°C) [Kruse 2004]; 0.00002 mM for actinonin (pH and temperature not specified in the publication) [Broder 2013a]; 0.00014 mM for galardin (pH and temperature not specified in the publication) [Broder 2013a, Chaudhuri 2016]; 0.0004 mM for N4-hydroxy-N1-[3-(1H-indol-3-yl)-1-(methylamino)-1-oxopropan-2-yl]-2-(2-methylpropyl)butanediamide (pH and temperature not specified in the publication) [Broder 2013a]; 0.00053 mM for DL-Pro-DL-Leu-Gly-NH2 (pH and temperature not specified in the publication) [Broder 2013a]; 0.0015 mM for N-[4-(hydroxyamino)-2-(2-methylpropyl)pent-4-enoyl]-3-methylvalyl-N-(2-aminoethyl)-DL-alaninamide (pH and temperature not specified in the publication) [Broder 2013a]; 0.0022 mM for N-[1-[(1-amino-1-oxopropan-2-yl)amino]-3-(naphthalen-1-yl)-1-oxopropan-2-yl]-4-(hydroxyamino)-2-(2-methylpropyl)pent-4-enamide (pH and temperature not specified in the publication) [Broder 2013a]; 0.0044 mM for batimastat (pH and temperature not specified in the publication) [Broder 2013a]; 0.74 mM for captopril (pH and temperature not specified in the publication) [Broder 2013a, Chaudhuri 2016]; 0.00053 mM for Pro-Leu-Gly-hydroxamate (pH and temperature not specified in the publication) [Chaudhuri 2016]
IC50 in Homo sapiens: 0.005 mM for actinonin [Bylander 2007]; 0.016 mM for CGS 27023A [Bylander 2007]; 0.05 mM for CONA 68 [Bylander 2007]; 0.06 mM for GM6001 (Ilomastat) [Bylander 2007]; 0.065 mM for CONA 73 [Bylander 2007]; 0.08 mM for TNF-alpha processing enzyme inhibitor [Bylander 2007]; 0.1 mM for tyrosine hydroxamate [Bylander 2007]; 0.1 mM for homophenylalanine hydroxamate [Bylander 2007]; 0.17 mM for CONA 71 [Bylander 2007]; 0.4 mM for Pro-Leu-Gly hydroxamate [Bylander 2007]; 2 mM for CONA 65 [Bylander 2007]; 12 mM for doxycycline [Bylander 2007]; 40 mM for captopril [Bylander 2007]; 0.067 mM for 3-[(E)-[4-formyl-5-hydroxy-6-methyl-3-[(phosphonooxy)methyl]pyridin-2-yl]diazenyl]-7-nitronaphthalene-1,5-disulfonic acid (pH 7.5, 25°C) [Madoux 2014]; 0.0001 mM for actinonin (pH and temperature not specified in the publication) [Prox 2015]
KM in Homo sapiens: 0.018 mM for protein PTH12-34 (hydrolysis in 20 mM Tris-HCl, 150 mM NaCl, pH 7.5 between 8-30 min) [Bylander 2007]; 0.0339 mM for secretin (hydrolysis in 20 mM Tris-HCl, 150 mM NaCl, pH 7.5 between 8-30 min) [Bylander 2007]; 0.0413 mM for Substance P (hydrolysis in 20 mM Tris-HCl, 150 mM NaCl, pH 7.5 between 8-30 min) [Bylander 2007]; 0.0565 mM for luteinizing hormone releasing hormone LHRH (hydrolysis in 20 mM Tris-HCl, 150 mM NaCl, pH 7.5 between 8-30 min) [Bylander 2007]; 0.0732 mM for orcokinin (hydrolysis in 20 mM Tris-HCl, 150 mM NaCl, pH 7.5 between 8-30 min) [Bylander 2007]; 0.11 mM for GRP (hydrolysis in 20 mM Tris-HCl, 150 mM NaCl, pH 7.5 between 8-30 min) [Bylander 2007]; 0.125 mM for bradykinin (hydrolysis in 20 mM Tris-HCl, 150 mM NaCl, pH 7.5 between 8-30 min) [Bylander 2007]; 0.2 mM for gastrin (hydrolysis in 20 mM Tris-HCl, 150 mM NaCl, pH 7.5 between 8-30 min) [Bylander 2007]; 0.292 mM for alpha-MSH (hydrolysis in 20 mM Tris-HCl, 150 mM NaCl, pH 7.5 between 8-30 min) [Bylander 2007]; kinetics [Schulze 2018]; enzyme kinetic data for meprin alpha suggests hyperbolic v/S characteristics [Schulze 2018]; 0.024 mM for KKGYVADAP-4-nitroanilide (pH 7.5, 30°C, recombinant enzyme) [Schulze 2018]; 0.024 mM for KKGYVADAP-4-nitroanilide (pH 7.4, 30°C, recombinant enzyme) [Schulze 2018]
kcat in Homo sapiens: 0.4 s-1 for gastrin [Bylander 2007]; 3.7 s-1 for bradykinin [Bylander 2007]; 4.6 s-1 for parathyphoid hormone 12-34 [Bylander 2007]; 5.1 s-1 for protein LHRH [Bylander 2007]; 5.2 s-1 for Substance P [Bylander 2007]; 6.3 s-1 for orcokinin [Bylander 2007]; 8.4 s-1 for secretin [Bylander 2007]; 16.5 s-1 for alpha-MSH [Bylander 2007]; 19.6 s-1 for protein GRP [Bylander 2007]; 1 s-1 for KKGYVADAP-4-nitroanilide (pH 7.5, 30°C, recombinant enzyme) [Schulze 2018]; 1 s-1 for KKGYVADAP-4-nitroanilide (pH 7.4, 30°C, recombinant enzyme) [Schulze 2018]
kcat/KM in Homo sapiens: 41.7 mM-1 s-1 for KKGYVADAP-4-nitroanilide (pH 7.5, 30°C, recombinant enzyme) [Schulze 2018]; 41.7 mM-1 s-1 for KKGYVADAP-4-nitroanilide (pH 7.4, 30°C, recombinant enzyme) [Schulze 2018]
Specific activity in Homo sapiens: 3.25-13 mg azocasein/min/mg [Wolz 1995]; 2.9 µmol/min/mg (specific activity of homo-oligomeric meprin A against PTH) [Bylander 2007]; 2700 µmol/min/mg (specific activity of homo-oligomeric meprin A against gelatin) [Bylander 2007]; 20800 µmol/min/mg (specific activity of homo-oligomeric meprin A against azocasein) [Bylander 2007]
Function in Homo sapiens: physiological function (meprin beta induces a dramatic change in cell morphology and a significant reduction in cell number, whereas meprin alpha plays a role for basal keratinocyte proliferation in vitro) [Ohler 2010]; physiological function (meprin A plays a role in the regulation of B-type natriuretic peptide 1-32 bioactivity in the kidney) [Boerrigter 2009]; physiological function (meprin metalloproteases are important for cell differentiation and proliferation already during embryogenesis, predominantly by the activation of growth factors. Meprins play a significant role in vascular endothelial growth factor-A processing, subsequently regulating angiogenesis) [Schuette 2010]; physiological function (meprins stimulate epithelial Na+ channel (ENaC) expressed exogenously in Xenopus oocytes and endogenously in epithelial cells. Co-expression of ENaC subunits and meprin beta or alpha/beta in Xenopus oocytes increases amiloride-sensitive Na+ currents 2fold. The meprin-mediated increase in ENaC currents in oocytes and epithelial cell monolayers requires meprin beta, but not the alpha subunit) [Garcํa-Caballero 2011]; evolution (meprin A, is a membrane-associated neutral metalloendoprotease that belongs to the astacin family of zinc endopeptidases) [Kaushal 2013]; malfunction (breast cancer MDA-MB-435 cells treated with the meprin inhibitor actinonin are less invasive in vitro. Altered localization and shedding of meprin A in places other than the apical membranes may be deleterious in vivo in acute tubular injury. Importance of a sheddase involved in the release of membrane-associated meprin A under pathological conditions) [Kaushal 2013]; metabolism (following ischemia-reperfusion- and cisplatin-induced acute kidney injury, meprin A is redistributed toward the basolateral plasma membrane, and the cleaved form of meprin A is excreted in the urine) [Kaushal 2013]; physiological function (the enzyme is involved in the progression of colon cancer, the ability of meprins to degrade extracellular matrix components is implicated in cell migration of leukocytes of mesenteric lymph nodes and invasion of tumor cells that express meprin) [Kaushal 2013]; evolution (meprin metalloproteases belong to the astacin family of zinc endopeptidases and the metzincin superfamily. Meprins belong to the astacin family of metalloproteases, comprising only six members in humans. These enzymes are characterized by a conserved zinc-binding motif (HExxHxxGxxHxxxRxDR) and by a sequence in close proximity to the active-site cleft, the so called Met-turn, that includes a tyrosine residue as a fifth zinc ligand. Within the astacin family, meprins exhibit a unique domain composition) [Broder 2013a]
Function in Homo sapiens: physiological function (besides its contribution in the regulation of angiogenesis, meprin alpha is involved in cardiovascular homoeostasis by enzymatic cleavage of the 32-amino acid B-type natriuretic peptide in vitro and in vivo, leading to its reduced bioactivity. Procollagen III is processed to its mature form by meprin alpha and meprin beta, an essential step in collagen fibril assembly. The metalloprotease meprin alpha is involved in inflammation, neurodegeneration, cancer and fibrosis, overview. Gene MEP1A is genetically associated with inflammatory bowel disease, on the basis of single nucleotide polymorphisms in ulcerative colitis patients. Meprin alpha induces inflammation by transactivation of the EGF receptor through the release of its ligands transforming growth factor alpha and EGF from the cell surface, meprin alpha is able to release soluble EGF and TGFalpha, consequently activating the EGFR and ERK1/2 (extracellular-signal-regulated kinase 1/2) signalling cascade in a ligand-dependent manner. Meprin alpha expressed in basal epidermis promotes cell proliferation) [Broder 2013a]; evolution (meprin alpha is a metalloprotease of the astacin family characterized by a conserved zinc-binding motif (HExxHxxGFxHExxRxDR). Human meprin-alpha and -beta protease, EC 3.4.24.63, subunits are 55% identical at the amino acid level, while the substrate and peptide bond specificities vary markedly) [Chaudhuri 2014]; homology modeling of the protease domain of meprin alpha on the astacin crystal structure and molecular dynamics simulation study, overview [Chaudhuri 2014]; malfunction (enzyme downregulation causes impaired intestinal mucin release and barrier function,and decreases tensile strength in the skin, but it also leads to protection against sepsis and renal injury. Enzyme upregulation can cause fibrosis, pulmonary hypertension, the Kawasaki syndrome, inflammatory bowel disease, and is involved in nephritis, cancer, and Alzheimer's disease, overview) [Prox 2015]; metabolism (meprins show higher substrate and cleavage specificity compared to matrix metalloproteases) [Prox 2015]; physiological function (the enzyme is involved in inflammation by the release and maturation of cytokines and proteoglycans, it induces extracellular matrix assembly and fibrosis, and enhances cancer progression through transactivation of epidermal growth factor receptors. The cleavage of fibrillar procollagen by the enzyme is required and sufficient to induce collagen fibril assembly) [Prox 2015]
Function in Homo sapiens: evolution (the astacin proteases meprin alpha and meprin beta are zinc-dependent metalloproteases of the metzincin superfamily) [Schulze 2018]; human meprin alpha is modelled using the template structure of astacin [Chaudhuri 2016]; evolution (meprin alpha belongs to the astacin family of zinc-endopeptidases and the metzincin superfamily, characterized by the conserved motif HExxHxxGxxHxxxRxDR) [Becker-Pauly 2015]; physiological function (meprins cleave compounds of the extracellular matrix such as laminin-V, collagen IV, fibronectin or nidogen 1, but also growth factors, cytokines and peptide hormones, including bradykinin, angiotensins, and gastrin) [Becker-Pauly 2015]; metabolism (Mep1A is a target of reptin, a protein that is oncogenic in hepatocellular carcinoma (HCC). Silencing reptin decreases Mep1A expression and activity, without affecting meprin beta (EC 3.4.24.63)) [Breig 2017]; physiological function (Mep1A is overexpressed in most hepatocellular carcinomas and induces hepatocellular carcinoma (HCC) cell migration and invasion. Mep1A expression is regulated by reptin, or RUVBL2, a member of the AAA+ ATPase family. And Mep1A mediates reptin-induced migration. Meprin alpha has a limited effect on HCC cell proliferation) [Breig 2017]
Expression in Homo sapiens: down-regulated (during intestinal inflammation, mRNA expression of MEP1A in the epithelium is directly downregulated, mediated by the homeobox transcription factor CDX2) [Broder 2013a]; down-regulated (silencing reptin decreases Mep1A expression and activity) [Breig 2017]
Localisation in Homo sapiens: membrane (apical membrane of intestinal epithelial cells) [Sterchi 1988a]; microvillus [Sterchi 1988a, Yamaguchi 1994]; membrane [Dumermuth 1991, Yamaguchi 1994, Wolz 1995]; brush border membrane (brush-border membranes of proximal tubules and intestines) [Kaushal 2013]; extracellular (shedded meprin A) [Kaushal 2013]; membrane (meprin A, is a membrane-associated neutral metalloendoprotease. Importance of a sheddase involved in the release of membrane-associated meprin A under pathological conditions) [Kaushal 2013]; brush border membrane [Broder 2013a, Keiffer 2014]; membrane (ADAM10 is the major sheddase responsible for the release of membrane-associated meprin A) [Herzog 2014]; extracellular (meprin alpha is constitutively shed by furin during the secretory pathway and secreted into extracellular space. Meprin alpha tends to oligomerize to huge complexes ring and chain like structures up to the mega Dalton range, which makes it the largest extracellular protease) [Prox 2015]; extracellular [Schulze 2018, Chaudhuri 2016]; extracellular (the enzyme is secreted) [Becker-Pauly 2015, Breig 2017]; meprin alpha contains an additional inserted domain (I-domain), which is proteolytically cleaved by furin within the Golgi [Becker-Pauly 2015]
Source tissue in Homo sapiens: intestine (higher specific activity in distal ileum than in proximal duodenum) [Sterchi 1988a]; kidney [Yamaguchi 1994, Boerrigter 2009, Kaushal 2013, Herzog 2014, Keiffer 2014]; intestine [Sterchi 1988b, Schuette 2010, Broder 2013a]; HEK-293 cell [Bylander 2007]; HaCaT cell [Becker-Pauly 2007]; intestine (intestinal epithelium) [Banerjee 2009]; epidermis (in human epidermis, meprin alpha is expressed exclusively in the keratinocytes of the stratum basale, whereas meprin beta is restricted to the cells of the stratum granulosum) [Ohler 2010]; skin (in skin, meprins are located in separate layers of human epidermis) [Ohler 2010]; stratum basale (in human epidermis, meprin alpha is expressed exclusively in the keratinocytes of the stratum basale) [Ohler 2010]; stratum granulosum (in human epidermis, meprin beta is restricted to the cells of the stratum granulosum) [Ohler 2010]; embryo [Schuette 2010]; epidermis [Schuette 2010]; bladder [Kaushal 2013]; brain [Kaushal 2013]; breast cancer cell [Kaushal 2013]; colorectal carcinoma cell [Kaushal 2013]; epithelium [Kaushal 2013]; gastrointestinal cancer cell [Kaushal 2013]; large intestine [Kaushal 2013]; leukocyte [Kaushal 2013]; MDA-MB-435 cell [Kaushal 2013]; mesenteric lymph node [Kaushal 2013]; mucinous ovarian adenocarcinoma cell (primary) [Kaushal 2013]; skin (epithelium) [Kaushal 2013]; small intestine [Kaushal 2013]; kidney (meprin alpha is secreted into the lumen of the proximal tubule) [Broder 2013a]; skin (meprin alpha is expressed in basal epidermis) [Broder 2013a]; renal proximal tubule (meprin A, composed of alpha and beta subunits, is the major form of meprin present in the apical membranes of renal proximal tubules) [Herzog 2014]; large intestine (enzyme expression) [Prox 2015]; leukocyte (enzyme expression) [Prox 2015]; skin (the enzyme is highly up-regulated in keloid tissue) [Prox 2015]; small intestine (enzyme expression) [Prox 2015]; HEP-3B cell [Breig 2017]; hepatocellular carcinoma cell (meprin alpha is overexpressed in human hepatocellular carcinoma and its expression correlates with that of reptin) [Breig 2017]; Huh-7 cell [Breig 2017]; liver [Breig 2017]; meprin alpha mRNA level is 2fold higher in hepatocellular carcinoma samples as compared to non-tumor liver [Breig 2017]
Post-translational modification in Homo sapiens: glycoprotein (highly glycosylated) [Sterchi 1988a]; glycoprotein (no sialic acid) [Wolz 1995]; proteolytic modification (activation of the inactive zymogen by proteases. In colon carcinoma Caco-2 cells, meprin alpha is activated by plasmin) [Broder 2013a]; proteolytic modification (recombinant enzyme activation by trypsin) [Madoux 2014]; proteolytic modification (ADAM10 is the major sheddase responsible for the release of membrane-associated meprin A) [Herzog 2014]; proteolytic modification (ADAM10 is the major sheddase responsible for the release of membrane-associated meprin A. ADAM10 is the protease responsible for the shedding of meprin beta from the meprin beta and meprin alphabeta transfectants, determination by inhibiotr experiments. Both constitutive as well as PMA- and ionomycin-induced shedding of meprin A in the primary renal tubular epithelial cells is markedly prevented by the hydroxamate inhibitor TAPI-1 and the ADAM10-specific inhibitor GI254023X) [Herzog 2014]; proteolytic modification (meprins are secreted as zymogens and are activated by trypsin-like serine proteases (e.g., human kallikrein related peptidases, KLK)) [Prox 2015]; proteolytic modification (the recombinant His6-tagged enzyme is activated by cleavage through trypsin) [Schulze 2018]; proteolytic modification (meprin alpha contains an additional inserted domain (I-domain), which is proteolytically cleaved by furin within the Golgi. Activation of meprin alpha by proteolytic cleavage through furin. Meprin alpha also contains a conserved sequence motif, which gives rise to enzymatic activation by tryptic serine proteases. Pancreatic trypsin performs this activation in the gut. Outside the intestinal tract, meprin alpha can be efficiently activated by plasmin. In the skin, maturation of meprin alpha is done by KLK5 only, not by other KLK proteases) [Becker-Pauly 2015]
Variants in Homo sapiens: overexpression of Mep1A restores a normal cell migration in cells where Reptin is depleted [Breig 2017]
Subunits in Homo sapiens: dimer (2 * 100000, human, SDS-PAGE in the presence of DTT) [Sterchi 1988a]; dimer (2 * 91000, human, SDS-PAGE, reducing conditions) [Yamaguchi 1994]; dimer (2 * 70000, human, SDS-PAGE after enzymatic deglycosylation) [Sterchi 1988b]; heterodimer (meprin A is composed of alpha- and beta-subunits) [Kaushal 2013]; homodimer (homodimer linked by a disulfide bridge, domain structure of human meprins, overview) [Broder 2013a]; heterodimer (alphabeta) [Herzog 2014]; meprin alpha is a multidomain metalloprotease, enzyme domain structure, overview. It tends to oligomerize to huge complexes ring and chain like structures up to the mega Dalton range, which makes it the largest extracellular protease. The enzyme consists of a propeptide (PRO), a catalytic domain (CAT), a MAM (meprin A5 protein tyrosine phosphatase mu) domain, a TRAF (tumor-necrosis-factor-receptor-associated factor) domain, an EGF (epidermal growth factor) like domain, a transmembrane region and a C-terminal part. Additionally, there is a so called inserted domain found in meprin alpha between the TRAF and the EGF like domain. This inserted domain is cleaved by furin resulting in secretion into extracellular space [Prox 2015]; meprin alpha is the largest secreted protease known, forming complex homooligomers of molecular weights up to 6MDa [Becker-Pauly 2015]
Molecular weight in Homo sapiens: 100000 Da (2 * 100000, human, SDS-PAGE in the presence of DTT) [Sterchi 1988a]; 200000 Da (human, SDS-PAGE, non-reducing conditions) [Sterchi 1988a, Yamaguchi 1994]; amino acid sequence alignment of meprin A and PPH [Dumermuth 1991]; 91000 Da (2 * 91000, human, SDS-PAGE, reducing conditions) [Yamaguchi 1994]; 70000 Da (2 * 70000, human, SDS-PAGE after enzymatic deglycosylation) [Sterchi 1988b]; 86000 Da (monomeric molecular mass of a meprin alpha-subunit) [Bylander 2007]; 6400000 Da (meprin alpha forms large oligomers up to 6.4 MDa) [Prox 2015]
pH optimum in Homo sapiens: marked microheterogeneity due to glycosylation with pIs in the range of 6-6.85 [Sterchi 1988a]; 7.5-8 [Sterchi 1988a]; pI: multiple bonds in the range of 4-5, presumably due to glycosylation [Wolz 1995]; 7.4 (assay at) [Dickey 2010, Schulze 2018]; 7.5 (assay at) [Madoux 2014, Keiffer 2014]; 7.5 [Schulze 2018]
pH range in Homo sapiens: 7-8 (plateau with maximal activity at pH 7.5-8) [Sterchi 1988a]

References:
[Sterchi 1988a] Sterchi, E.E.; Naim, H.Y.; Lentze, M.J.; Hauri, H.P.; Fransen, J.A.M. N-Benzoyl-L-tyrosyl-p-aminobenzoic acid hydrolase: a metalloendopeptidase of the human intestinal microvillus membrane which degrades biologically active peptides (1988), Arch. Biochem. Biophys., 265, 105-118.
[Dumermuth 1991] Dumermuth, E.; Sterchi, E.E.; Jiang, W.; Wolz, R.L.; Bond, J.S.; Flannery, A.V.; Beynon, R.J. The astacin family of metalloendopeptidases (1991), J. Biol. Chem., 266, 21381-21385.
[Yamaguchi 1994] Yamaguchi, T.; Fukase, M.; Sugimoto, T.; Kido, H.; Chihara, K. Purification of meprin from human kidney and its role in parathyroid hormone degradation (1994), Biol. Chem. Hoppe-Seyler, 375, 821-824.
[Wolz 1995] Wolz, R.L.; Bond, J.S. Meprins A and B (1995), Methods Enzymol., 248, 325-345.
[Sterchi 1988b] Sterchi, E.E.; Naim, H.Y.; Lentze, M.J. Biosynthesis of N-benzoyl-L-tyrosyl-p-aminobenzoic acid hydrolase: disulfide-linked dimers are formed at the site of synthesis in the rough endoplasmic reticulum (1988), Arch. Biochem. Biophys., 265, 119-127.
[Kruse 2004] Kruse, M.; Becker, C.; Lottaz, D.; Koehler, D.; Yiallouros, I.; Krell, H.; Sterchi, E.E.; Stoecker, W. Human meprin alpha and beta homo-oligomers: cleavage of basement membrane proteins and sensitivity to metalloprotease inhibitors (2004), Biochem. J., 378, 383-389.
[Bylander 2007] Bylander, J.E.; Bertenshaw, G.P.; Matters, G.L.; Hubbard, S.J.; Bond, J.S. Human and mouse homo-oligomeric meprin A metalloendopeptidase: substrate and inhibitor specificities (2007), Biol. Chem., 388, 1163-1172.
[Becker-Pauly 2007] Becker-Pauly, C.; Hoewel, M.; Walker, T.; Vlad, A.; Aufenvenne, K.; Oji, V.; Lottaz, D.; Sterchi, E.E.; Debela, M.; Magdolen, V.; Traupe, H.; Stoecker, W. The alpha and beta subunits of the metalloprotease meprin are expressed in separate layers of human epidermis, revealing different functions in keratinocyte proliferation and differentiation (2007), J. Invest. Dermatol., 127, 1115-1125.
[Banerjee 2009] Banerjee, S.; Oneda, B.; Yap, L.M.; Jewell, D.P.; Matters, G.L.; Fitzpatrick, L.R.; Seibold, F.; Sterchi, E.E.; Ahmad, T.; Lottaz, D.; Bond, J.S. MEP1A allele for meprin A metalloprotease is a susceptibility gene for inflammatory bowel disease (2009), Mucosal Immunol., 2, 220-231.
[Ohler 2010] Ohler, A.; Debela, M.; Wagner, S.; Magdolen, V.; Becker-Pauly, C. Analyzing the protease web in skin: meprin metalloproteases are activated specifically by KLK4, 5 and 8 vice versa leading to processing of proKLK7 thereby triggering its activation (2010), Biol. Chem., 391, 455-460.
[Boerrigter 2009] Boerrigter, G.; Costello-Boerrigter, L.C.; Harty, G.J.; Huntley, B.K.; Cataliotti, A.; Lapp, H.; Burnett, J.C. B-type natriuretic peptide 8-32, which is produced from mature BNP 1-32 by the metalloprotease meprin A, has reduced bioactivity (2009), Am. J. Physiol. Regul. Integr. Comp. Physiol., 296, R1744-R1750.
[Schuette 2010] Schuette, A.; Hedrich, J.; Stoecker, W.; Becker-Pauly, C. Let it flow: Morpholino knockdown in zebrafish embryos reveals a pro-angiogenic effect of the metalloprotease meprin alpha2 (2010), PLoS ONE, 5, e8835.
[Dickey 2010] Dickey, D.M.; Potter, L.R. Human B-type natriuretic peptide is not degraded by meprin A (2010), Biochem. Pharmacol., 80, 1007-1011.
[Garcํa-Caballero 2011] Garcํa-Caballero, A.; Ishmael, S.; Dang, Y.; Gillie, D.; Bond, J.; Milgram, S.; Stutts, M. Activation of the epithelial sodium channel by the metalloprotease meprin beta subunit (2011), Channels, 5, 14-22.
[Kaushal 2013] Kaushal, G.P.; Haun, R.S.; Herzog, C.; Shah, S.V. Meprin A metalloproteinase and its role in acute kidney injury (2013), Am. J. Physiol. Renal Physiol., 304, F1150-F1158.
[Broder 2013a] Broder, C.; Becker-Pauly, C. The metalloproteases meprin alpha and meprin beta: Unique enzymes in inflammation, neurodegeneration, cancer and fibrosis (2013), Biochem. J., 450, 253-264.
[Madoux 2014] Madoux, F.; Tredup, C.; Spicer, T.P.; Scampavia, L.; Chase, P.S.; Hodder, P.S.; Fields, G.B.; Becker-Pauly, C.; Minond, D. Development of high throughput screening assays and pilot screen for inhibitors of metalloproteases meprin alpha and beta (2014), Biopolymers, 102, 396-406.
[Herzog 2014] Herzog, C.; Haun, R.S.; Ludwig, A.; Shah, S.V.; Kaushal, G.P. ADAM10 is the major sheddase responsible for the release of membrane-associated meprin A (2014), J. Biol. Chem., 289, 13308-13322.
[Keiffer 2014] Keiffer, T.R.; Bond, J.S. Meprin metalloproteases inactivate interleukin 6 (2014), J. Biol. Chem., 289, 7580-7588.
[Chaudhuri 2014] Chaudhuri, A.; Sarkar, I.; Chakraborty, S. Comparative analysis of binding sites of human meprins with hydroxamic acid derivative by molecular dynamics simulation study (2014), J. Biomol. Struct. Dyn., 32, 1969-1978.
[Prox 2015] Prox, J.; Arnold, P.; Becker-Pauly, C. Meprin alpha and meprin beta: procollagen proteinases in health and disease (2015), Matrix Biol., 44-46, 7-13.
[Schulze 2018] Schulze, A.; Wermann, M.; Demuth, H.U.; Yoshimoto, T.; Ramsbeck, D.; Schlenzig, D.; Schilling, S. Continuous assays for meprin alpha and beta using prolyl tripeptidyl aminopeptidase (PtP) from Porphyromonas gingivalis (2018), Anal. Biochem., 559, 11-16 .
[Chaudhuri 2016] Chaudhuri, A.; Bera, A.K.; Sarkar, I.; Chakraborty, S. Insights from analysis of binding sites of human meprins screening of inhibitors by molecular dynamics simulation study (2016), Comb. Chem. High Throughput Screen., 19, 246-258 .
[Becker-Pauly 2015] Becker-Pauly, C.; Rose-John, S. Meprin and ADAM metalloproteases two sides of the same coin? (2015), Matrix Metalloproteinase Biology (ed. Sagi I. and Gaffney J.P.), 7j, 115-130 .
[Breig 2017] Breig, O.; Yates, M.; Neaud, V.; Couchy, G.; Grigoletto, A.; Lucchesi, C.; Prox, J.; Zucman-Rossi, J.; Becker-Pauly, C.; Rosenbaum, J. Metalloproteinase meprin alpha regulates migration and invasion of human hepatocarcinoma cells and is a mediator of the oncoprotein Reptin (2017), Oncotarget, 8, 7839-7851 .